The Uncharacterized 1 N-terminal TMS (U1TMS) Family (TC 9.B.370)

Transporter Classification Database family. Class 9: Incompletely Characterized Transport Systems; subclass 9.B: Putative transport proteins.

The Uncharacterized 1 N-terminal TMS (U1TMS) Family

These proteins are of about 200 - 300 aas in length and have one N-terminal TMS, probably a signal TMS for export across the cytoplasmic membrane. These proteins are found predominantly in bacteria. They were orignally thought to be related to Family PE-PPE (TC#1.B.89), but this does not seem to be true.